Relations of Homo sapiens MIR141 in Comparative Toxicogenomics Database, through Pathway Commons
Gene-to-gene relations here were derived automatically, often by joining two papers through a shared chemical. They need not mean that one gene acts on the other.

MIR141 changes the state of AGT [PMID 26111765, 26548909]; ALDH3B1 [PMID 20699116, 26548909]; TP53 [PMID 26548909, 30658077].
MIR141 controls expression of CDH5.
MIR141 controls production of malonaldehyde [PMID 26548909].
MIR141 is affected by (S)-naringenin [PMID 36235125]; 17beta-estradiol [PMID 24877718, 33419253]; 2,3,7,8-tetrachlorodibenzodioxine [PMID 30096437]; Arsenic [PMID 25304211]; Glucose [PMID 26548909]; Lactic Acid [PMID 30851411]; Monobutylphthalate [PMID 35861251]; PhIP [PMID 24877718]; Silver [PMID 24974767]; benzo[a]pyrene [PMID 27901495]; bisphenol A [PMID 28238728, 33419253]; chromium(6+) [PMID 35101437]; dioxygen [PMID 25351418]; ethanol [PMID 28545106]; isoprene [PMID 31765140]; methamidophos [PMID 30602960]; methylmercury chloride [PMID 23903816]; mono(2-ethylhexyl) phthalate [PMID 35861251]; monobenzyl phthalate [PMID 35861251]; monoethyl phthalate [PMID 35861251]; ochratoxin A [PMID 30428381, 30559759]; paracetamol [PMID 28545106]; sodium arsenite [PMID 21292642, 27054085, 28972549, 34032870].